# Osteoporosis
KEGG disease H01593
Category: Musculoskeletal disease

Osteoporosis is a common disease characterised by a generalised reduction in bone mineral density (BMD), microarchitectural deterioration of bone tissue and an increased risk of fracture. Since BMD values fall progressively with age, the prevalence of osteoporosis increases with age. It has been estimated that approximately 50% of all women will have osteoporosis by the age of 80. Studies in twins and families indicate that genetic factors play an important role in the regulation of BMD and other determinants of osteoporotic fracture risk. Osteoporosis is a polygenic disorder, determined by the effects of several genes, each with relatively modest effects. Population-based studies and case-control studies have similarly identified polymorphisms in several candidate genes that have been associated with bone mass or osteoporotic fracture, including the vitamin D receptor, oestrogen receptor and collagen gene. Bisphosphonates, and in some patients denosumab, are first-line drugs for osteoporosis.

[Genes]
  (BMND1) LRP5 (LDL receptor related protein 5)
  (BMND12) UGT2B17 (UDP glucuronosyltransferase family 2 member B17)
  (BMND15) MIR2861 (microRNA 2861)
  (BMND16) WNT1 (Wnt family member 1)
  (BMND17) LGR4 (leucine rich repeat containing G protein-coupled receptor 4)
  (BMND18) PLS3 (plastin 3)
  (OPDD) COPB2 (coat protein complex I subunit beta 2)
  PDLIM4 (PDZ and LIM domain 4)
  CALCR (calcitonin receptor)
  COL1A1 (collagen type I alpha 1 chain)
  COL1A2 (collagen type I alpha 2 chain)

[Pathways]
  Wnt signaling pathway (hsa04310)
  Cytoskeleton in muscle cells (hsa04820)
  Integrin signaling (hsa04518)

[Networks]
  WNT signaling (nt06505)
  Cytoskeleton in muscle cells (nt06539)
  Integrin signaling (nt06548)

[Drugs]
  Oxandrolone
  Estradiol
  Conjugated estrogens and bazedoxifene acetate
  Estradiol and levonorgestrel
  Raloxifene hydrochloride
  Teriparatide
  Abaloparatide
  Calcitonin salmon
  Alendronate sodium
  Ibandronate sodium
  Risedronate sodium
  Sodium risedronate hydrate
  Risedronate sodium monohydrate
  Zoledronic acid
  Alendronic acid and colecalciferol
  Denosumab
  Romosozumab

[Subgroups]
  Osteoporosis, childhood- or juvenile-onset, with developmental delay (OPDD)

[Classification]
  Human diseases in ICD-11 classification > 15 Diseases of the musculoskeletal system or connective tissue > Osteopathies or chondropathies > FB83  Low bone mass disorders
  Pathway-based classification of diseases > Signal transduction > nt06505  WNT signaling
  Pathway-based classification of diseases > Cellular process > nt06539  Cytoskeleton in muscle cells
  Pathway-based classification of diseases > Cellular process > nt06548  Integrin signaling

[Cross-references]
  ICD-11: FB83.1
  MeSH: D010024
  OMIM: 166710 601884 612560 613418 615221 615311 300910 619884

[References]
  Stewart TL and Ralston SH. Role of genetic factors in the pathogenesis of osteoporosis. J Endocrinol 166:235-45 (2000) doi:10.1677/joe.0.1660235
  Noordin S and Glowacki J. Parathyroid hormone and its receptor gene polymorphisms: implications in osteoporosis and in fracture healing. Rheumatol Int 36:1-6 (2016) doi:10.1007/s00296-015-3319-9
  Saito M and Marumo K. Collagen cross-links as a determinant of bone quality: a possible explanation for bone fragility in aging, osteoporosis, and diabetes mellitus. Osteoporos Int 21:195-214 (2010) doi:10.1007/s00198-009-1066-z
  Omasu F et al. Association of genetic variation of the RIL gene, encoding a PDZ-LIM domain protein and localized in 5q31.1, with low bone mineral density in adult Japanese women. J Hum Genet 48:342-5 (2003) PMID:12908099 [PDLIM4]
  Masi L et al. Polymorphisms of the calcitonin receptor gene are associated with bone mineral density in postmenopausal Italian women. Biochem Biophys Res Commun 248:190-5 (1998) PMID:9675109 [CALCR]
  Grant SF et al. Reduced bone density and osteoporosis associated with a polymorphic Sp1 binding site in the collagen type I alpha 1 gene. Nat Genet 14:203-5 (1996) PMID:8841196 [COL1A1]
  Spotila LD et al. Mutation in a gene for type I procollagen (COL1A2) in a woman with postmenopausal osteoporosis: evidence for phenotypic and genotypic overlap with mild osteogenesis imperfecta. Proc Natl Acad Sci U S A 88:5423-7 (1991) PMID:2052622 [COL1A2]
  Mizuguchi T et al. LRP5, low-density-lipoprotein-receptor-related protein 5, is a determinant for bone mineral density. J Hum Genet 49:80-6 (2004) PMID:14727154 [LRP5]
  Yang TL et al. Genome-wide copy-number-variation study identified a susceptibility gene, UGT2B17, for osteoporosis. Am J Hum Genet 83:663-74 (2008) PMID:18992858 [UGT2B17]
  Li H et al. A novel microRNA targeting HDAC5 regulates osteoblast differentiation in mice and contributes to primary osteoporosis in humans. J Clin Invest 119:3666-77 (2009) PMID:19920351 [MIR2861]
  Pyott SM et al. WNT1 mutations in families affected by moderately severe and progressive recessive osteogenesis imperfecta. Am J Hum Genet 92:590-7 (2013) PMID:23499310 [WNT1]
  Styrkarsdottir U et al. Nonsense mutation in the LGR4 gene is associated with several human diseases and other traits. Nature 497:517-20 (2013) PMID:23644456 [LGR4]
  van Dijk FS et al. PLS3 mutations in X-linked osteoporosis with fractures. N Engl J Med 369:1529-36 (2013) PMID:24088043 [PLS3]
  Marom R et al. COPB2 loss of function causes a coatopathy with osteoporosis and developmental delay. Am J Hum Genet 108:1710-1724 (2021) PMID:34450031 [COPB2]
